7,8-dihydropterin-6-ylmethyl-1-(4-aminophenyl)-1-deoxy-5-[1-A-D-ribofuranosyl 5'-diphosphate]-D-ribitol (cpd15846) in ModelSEED biochemistry

formula C23H31N6O15P2, charge -3, mass 693.0

BiGG dhadrdpr

Formed in:
- ATP + 7,8-dihydropterin-6-ylmethyl-1-(4-aminophenyl)-1-deoxy-5-[1-A-D-ribofuranosyl 5'-phosphate]-D-ribitol <=> ADP + 7,8-dihydropterin-6-ylmethyl-1-(4-aminophenyl)-1-deoxy-5-[1-A-D-ribofuranosyl 5'-diphosphate]-D-ribitol (rxn10547)
Consumed in:
- ATP + 7,8-dihydropterin-6-ylmethyl-1-(4-aminophenyl)-1-deoxy-5-[1-A-D-ribofuranosyl 5'-diphosphate]-D-ribitol <=> ADP + 7,8-dihydropterin-6-ylmethyl-1-(4-aminophenyl)-1-deoxy-5-[1-A-D-ribofuranosyl 5'-triphosphate]-D-ribitol (rxn10548)